TRNA-queuosine biosynthesis in Streptococcus pyogenes serotype M5 (strain Manfredo)

Class: tRNA modification

Member: S-adenosylmethionine:tRNA ribosyltransferase-isomerase, gene queA (SpyM50717), UniProt A2RDX5, EC 2.4.99.17
  7-aminomethyl-7-carbaguanosine(34) in tRNA + S-adenosyl-L-methionine = epoxyqueuosine(34) in tRNA + adenine + L-methionine + 2 H(+) [RHEA:32155]
  Location: Cytoplasm
  Evidence for the pathway: by sequence model
Member: Queuine tRNA-ribosyltransferase, gene tgt (SpyM50157), UniProt A2RCC9, EC 2.4.2.29
  7-aminomethyl-7-carbaguanine + guanosine(34) in tRNA = 7-aminomethyl-7-carbaguanosine(34) in tRNA + guanine [RHEA:24104]
  Cofactors: Zn(2+)
  Function: Catalyzes the base-exchange of a guanine (G) residue with the queuine precursor 7-aminomethyl-7-deazaguanine (PreQ1) at position 34 (anticodon wobble position) in tRNAs with GU(N) anticodons (tRNA-Asp, -Asn, -His and -Tyr). Catalysis occurs through a double-displacement mechanism. The nucleophile active site attacks the C1' of nucleotide 34 to detach the guanine base from the RNA, forming a covalent enzyme-RNA intermediate. The proton acceptor active site deprotonates the incoming PreQ1, allowing a nucleophilic attack on the C1' of the ribose to form the product. After dissociation, two additional enzymatic reactions on the tRNA convert PreQ1 to queuine (Q), resulting in the hypermodified nucleoside queuosine (7-(((4,5-cis-dihydroxy-2-cyclopenten-1-yl)amino)methyl)-7-deazaguanosine).
  Evidence for the pathway: by sequence model
